Proposed model of ARF-IFNB pathway
The Cdkn2a gene product p19 alternative reading frame (p19ARF) is a critical regulator of IFNβ-mediated Lyme arthritis. Jinze Li, et al. PLoS Pathog. 2022 Mar;18(3):e1010365. PMC8946740, F10

A) The constitutively heightened expression of ARF in B6.C3-Bbaa1 congenic mice results in a greater magnitude of IFNβ production and more severe Lyme arthritis following infection with B. burgdorferi. B) The heightened expression of the C3H allele of ARF blocks the activity of ubiquitin ligase MDM2, resulting in stabilized p53. p53 acts to enhance the expression of IRF7 which induces IFNβ production, but not downstream ISGs. C) The greater expression of the C3H allele of ARF also binds and suppresses BCL6, resulting in increased IRF7 expression and greater production of IFNβ. Expression of downstream ISGs is mediated through activation of signal transducer and activator transcription 1 (STAT1)-STAT2-IRF9 signaling complex. Parallel ARF interactions with p53 and BCL6 modulate IFNβ hyper production in resident myeloid cells. IFNβ leads to the upregulation of the muscle regulatory protein myostatin in CD45- cells, a previously identified mediator of Lyme arthritis development in B6.C3-Bbaa1 mice. (Created with BioRender.com).

Text mining of the figure suggests these Homo sapiens genes: STAT1, STAT2, IRF9, IFNAR1, IFNAR2, BCL6, MSTN
Text mining of the figure suggests these Mus musculus genes: Stat1, Stat2, Irf9, Ifnar1, Ifnar2, Bcl6, Mstn
